TPP regulon
Paenibacillus sp. JDR-2, RegPrecise 3

Biological process: Thiamine biosynthesis
Effector: Thiamine pyrophosphate
Regulator family: RF00059
Regulog: TPP - Bacillales
Regulator type: RNA regulatory element
Size: 10 genes in 3 operons
Method: comparative genomics reconstruction; positions are relative to the first gene's start codon

Regulated operons:
Operon thiC
  Element: GGAATTCCACTAGGG... at -407 (score 81.3)
  thiC (Pjdr2_0731): Thiamin biosynthesis protein ThiC
Operon thiY2-COG0011-thiX2-thiZ2-COG0084
  Element: GTGAATAGCACCGGG... at -263 (score 60.8)
  thiY2 (Pjdr2_3510): Thiamin ABC transporter, substrate-binding component
  COG0011 (Pjdr2_3509): Cytoplasmic thiamin-binding component of thiamin ABC transporter, COG0011 family
  thiX2 (Pjdr2_3508): Thiamin ABC transporter, transmembrane component
  thiZ2 (Pjdr2_3507): Thiamin ABC transporter, ATPase component
  COG0084 (Pjdr2_3506): TatD-related deoxyribonuclease, COG0084
Operon tenA-thiZ-thiX-thiY
  Element: GCATAATGCGTGCGG... at -203 (score 54.2)
  tenA (Pjdr2_5407): 4-amino-5-aminomethyl-2-methylpyrimidine hydrolase TenA
  thiZ (Pjdr2_5406): Hydroxymethylpyrimidine ABC transporter, ATPase component
  thiX (Pjdr2_5405): Hydroxymethylpyrimidine ABC transporter, transmembrane component
  thiY (Pjdr2_5404): Hydroxymethylpyrimidine ABC transporter, substrate-binding component
